Protein: TERT (telomerase reverse transcriptase)
Species: Homo sapiens
Database: PhosphoSitePlus regulatory sites
Protein type: DNA-binding; EC 2.7.7.49; Nucleolus; Transferase
UniProt: O14746-3

Modified sites with a known effect (10):
- K78 ubiquitylation: FRQVSCLkELVARVL | function: protein degradation | process: chromatin organization, altered; apoptosis, induced | PMID 20453884
- K94 ubiquitylation: RLCERGAkNVLAFGF | function: protein degradation | process: chromatin organization, altered; apoptosis, induced | PMID 20453884
- S227 phosphorylation: GARRRGGsASRSLPL | function: intracellular localization; enzymatic activity, induced | process: apoptosis, inhibited; cytoskeletal reorganization | protein binding: KPNA1 (induced); KPNA5 (induced); KPNB1 (induced) | note: facilitates nuclear import of TERT; nuclear import | PMID 10224060; 22366458; 25999477
- K236 ubiquitylation: SRSLPLPkRPRRGAA | function: protein degradation | process: chromatin organization, altered; apoptosis, induced | PMID 20453884
- T249 phosphorylation: AAPEPERtPVGQGSW | function: molecular association, regulation; enzymatic activity, induced | process: carcinogenesis, induced; cell growth, induced; transcription, altered | other binding: RNA (induced) | note: induces RdRP activity, and  binding to FOXO4 and RMRP RNA, reducing their transcription, alters transcription of other proteins | PMID 32214089
- K329 ubiquitylation: PPVYAETkHFLYSSG | function: protein degradation | process: chromatin organization, altered; apoptosis, induced | PMID 20453884
- K338 ubiquitylation: FLYSSGDkEQLRPSF | function: protein degradation | process: chromatin organization, altered; apoptosis, induced | PMID 20453884
- Y707 phosphorylation: QDPPPELyFVKVDVT | function: molecular association, regulation; intracellular localization | process: apoptosis, altered | protein binding: RAN (induced) | PMID 12808100; 18829466; 20211239; 24413564
- S824 phosphorylation: AVRIRGKsYVQCQGI | domain RVT_1 | function: intracellular localization; enzymatic activity, induced | PMID 10224060; 22902867
- S921 phosphorylation: VLRLKCHsLFLDLQV | process: apoptosis, inhibited | note: protects telomere damage, and results in  delayed senescence and  protection from apoptosis | PMID 29748384
